Triosephosphate isomerase (UniProt A0A1L5YRA2, HMDBP13063); also called TIM, Allergen Scy p 8, Methylglyoxal synthase, Triose-phosphate isomerase

Organism: Scylla paramamosain
EC: 5.3.1.1, 4.2.3.3
Specific function: Triosephosphate isomerase is an extremely efficient metabolic enzyme that catalyzes the interconversion between dihydroxyacetone phosphate (DHAP) and D-glyceraldehyde-3-phosphate (G3P) in glycolysis and gluconeogenesis.It is also responsible for the non-negligible production of methylglyoxal a reactive cytotoxic side-product that modifies and can alter proteins, DNA and lipids.
Domains: TIM (PF00121)

Reactions
Glyceraldehyde 3-phosphate = Dihydroxyacetone phosphate (experimental data; R01015)

Pathways
gluconeogenesis; glycolysis

Gene Ontology
Biological process: gluconeogenesis; glycolysis; methylglyoxal biosynthetic process
Cellular component: cytoplasm
Molecular function: protein homodimerization activity; triose-phosphate isomerase activity; IgE binding; methylglyoxal synthase activity

References
PMID 30187588, PMID 31668066